UHPLC‐QTOF/MS‐based comparative metabolomics in pectoralis major of fast‐ and slow‐growing chickens at market ages
UHPLC‐QTOF/MS‐based comparative metabolomics in pectoralis major of fast‐ and slow‐growing chickens at market ages. Jian Zhang, et al. Food Sci Nutr. 2022 Feb;10(2):487-498. PMC8825714, F5

Glycerophospholipid metabolic pathway networks. The relative intensities of metabolites in Cobb500 compared with those of BYC are marked in red (upregulated, Cobb500 versus BYC) and green (down‐regulated, Cobb500 versus BYC), respectively

Candidate Homo sapiens genes, from OCR of the figure and alias matching: GPCPD1, GDE1, PHOSPHO1, CHAT, ACHE
